Abcb8 (MGI:MGI:1351667)
GO-CAM causal activity model. Organism: Mus musculus.

Other statements:
- Abcb8 (located in mitochondrion) [PMID 18614015]